Organism: Photobacterium profundum (strain SS9)

Member: Glycogen synthase, gene glgA (PBPRB0406), UniProt Q6LKA1, EC 2.4.1.21
  [(1->4)-alpha-D-glucosyl](n) + ADP-alpha-D-glucose = [(1->4)-alpha-D-glucosyl](n+1) + ADP + H(+) [RHEA:18189]
  Evidence for the pathway: by sequence model
Member: 1,4-alpha-glucan branching enzyme GlgB, gene glgB (PBPRB1328), UniProt Q6LHN1, EC 2.4.1.18
  Transfers a segment of a (1->4)-alpha-D-glucan chain to a primary hydroxy group in a similar glucan chain.
  Evidence for the pathway: by sequence model
Member: Glucose-1-phosphate adenylyltransferase, gene glgC (PBPRB0405), UniProt Q6LKA2, EC 2.7.7.27
  alpha-D-glucose 1-phosphate + ATP + H(+) = ADP-alpha-D-glucose + diphosphate [RHEA:12120]
  Function: Involved in the biosynthesis of ADP-glucose, a building block required for the elongation reactions to produce glycogen. Catalyzes the reaction between ATP and alpha-D-glucose 1-phosphate (G1P) to produce pyrophosphate and ADP-Glc.
  Evidence for the pathway: by sequence model

Pathway: glycogen biosynthesis (glycan biosynthesis) in Photobacterium profundum (strain SS9).
